MNXR115863: estradiol 17alpha-dehydrogenase

Reaction: NAD(P) (MNXM137) + 17alpha-estradiol (MNXM732972) = NAD(P)H (MNXM162231) + estrone (MNXM734122)
Not balanced or not checked.
EC numbers: 1.1.1.148 (estradiol 17alpha-dehydrogenase)

The same reaction in each source database:
- MetaCyc ESTRADIOL-17-ALPHA-DEHYDROGENASE-RXN: NAD(P)+ + 17alpha-estradiol = NAD(P)H + estrone + H+
- ModelSEED rxn19674 (estradiol 17alpha-dehydrogenase; 17alpha-estradiol dehydrogenase; 17alpha-hydroxy steroid dehydrogenase; 17alpha-hydroxy steroid oxidoreductase; 17alpha-hydroxysteroid oxidoreductase; 17alpha-hydroxysteroid:NAD(P)+ 17-oxidoreductase; ESTRADIOL-17-ALPHA-DEHYDROGENASE-RXN.c; estradiol 17alpha-oxidoreductase): 17alpha-Estradiol + NAD-P-OR-NOP = H+ + Estrone + NADH-P-OR-NOP
